Cx3cr1 (MGI:MGI:1333815)
GO-CAM causal activity model. Organism: Mus musculus.

Annotated activities:
- Cx3cr1 has cytokine receptor activity [mutant phenotype: PMID 18971423]
- Cx3cr1 acts causally upstream of or within cytokine-mediated signaling pathway [mutant phenotype: PMID 18971423]
- Cx3cr1 acts causally upstream of or within negative regulation of extrinsic apoptotic signaling pathway in absence of ligand [mutant phenotype: PMID 18971423]
- Cx3cr1 acts causally upstream of or within macrophage chemotaxis [mutant phenotype: PMID 18322241]
- Cx3cr1 acts causally upstream of or within microglial cell activation involved in immune response [mutant phenotype: PMID 16732273]
- Cx3cr1 acts causally upstream of or within cerebral cortex cell migration (occurs in frontal cortex; results in movement of microglial cell) [mutant phenotype: PMID 16732273]
- Cx3cr1 acts causally upstream of or within negative regulation of angiogenesis [mutant phenotype: PMID 18322241]